Left side:
- N-acetylglycyl-tRNA(Gly): GENERIC:19766; reactive part 3'-N-acetylglycyladenylyl residue (CHEBI:232036)
- H2O [water]: CHEBI:15377; formula H2O, charge 0; SMILES O
Right side:
- N-acetylglycine [N-acetylglycinate]: CHEBI:61887; formula C4H6NO3, charge -1; SMILES CC(=O)NCC(=O)[O-]
- tRNA(Gly): GENERIC:9664; reactive part AMP 3'-end residue (CHEBI:78442)
- H(+) [hydron]: CHEBI:15378; formula H, charge 1; SMILES [H+]
Reaction SMILES (left to right): *P(=O)([O-])OC[C@H]1O[C@@H](N2C=NC3=C(N)N=CN=C32)[C@H](O)[C@@H]1OC(=O)CNC(C)=O.[H]O[H]>>CC(=O)NCC(=O)[O-].*P(=O)([O-])OC[C@H]1O[C@@H](N2C=NC3=C(N)N=CN=C32)[C@H](O)[C@@H]1O.[H+]
Status: approved, chemically balanced.

Enzymes curated in Swiss-Prot (3 proteins, 3 organisms):
- Mycobacterium tuberculosis (strain ATCC 25618 / H37Rv): pth, Peptidyl-tRNA hydrolase (P9WHN7; curator inference; PMID:35638832)
- Salmonella typhimurium (strain 14028s / SGSC 2262): pth, Peptidyl-tRNA hydrolase (A0A0F6B281; curator inference; PMID:27264868, PMID:29777131)
- Salmonella typhimurium (strain LT2 / SGSC1412 / ATCC 700720): pth, Peptidyl-tRNA hydrolase (P0A281; by similarity)

Literature: PMID:35638832

These participants make up RHEA:81979: N-acetylglycyl-tRNA(Gly) + H2O = N-acetylglycine + tRNA(Gly) + H(+)
Gene Ontology function: GO:0004045 peptidyl-tRNA hydrolase activity
Specific form of: an N-acyl-L-alpha-aminoacyl-tRNA + H2O = an N-acyl-L-amino acid + a tRNA + H(+) (RHEA:54448)
